# ceritinib
Type: chemical
Organism: Homo sapiens
Identifier: CHEBI:78432

Targets:
ceritinib (chemical) down-regulates the activity of ALK by chemical inhibition. PMID 24670165